Candidate Homo sapiens genes, from OCR of the figure and alias matching: TNF, CD4, IRF6

Caption: T cells and macrophages are separately localized in different zones in the spleen. OPN expression is upregulated by LPS in RPMs, and sOPN is secreted from LPS-stimulated RPMs in the first 3 h after LPS stimulation. sOPN is detected by integrin αv on the CD4+ T cell surface; and T cells start migrating towards macrophages. T cells then interact with macrophages to stimulate macrophage CD40 signaling pathway, in which intracellular osteopontin (iOPN) is essential for downregulation of macrophage TNF production ().
Paper: Role of osteopontin and integrin alpha-v in T cell-mediated anti-inflammatory responses in endotoxemia. Makoto Inoue, et al. J Immunol. ;194(12):5595-5598. PMC4458449, F4
Pathway figure: Role of osteopontin and integrin alpha-v in T cell-mediated anti-inflammatory responses in endotoxemia
